MNXR120669: reaction in the MetaNetX namespace

Reaction: (7Z,10Z,13Z,16Z)-docosatetraenoyl-CoA (MNXM1104760) + 2 a reduced b-type cytochrome (MNXM726611) + O2 (MNXM735438) = (4Z,7Z,10Z,13Z,16Z)-docosapentaenoyl-CoA (MNXM1106061) + 2 an oxidized b-type cytochrome (MNXM726594) + 2 H2O (WATER)
Not balanced or not checked.
Compounds:
- (7Z,10Z,13Z,16Z)-docosatetraenoyl-CoA (MNXM1104760; chebi:73856), C43H66N7O17P3S, charge -4, SMILES CCCCC/C=C\C/C=C\C/C=C\C/C=C\CCCCCC(=O)SCCNC(=O)CCNC(=O)[C@H](O)C(C)(C)COP(=O)([O-])OP(=O)([O-])OC[C@H]1O[C@@H](N2C=NC3=C2N=CN=C3N)[C@H](O)[C@@H]1OP(=O)([O-])[O-]
- a reduced b-type cytochrome (MNXM726611; metacycM:Cytochromes-B-Reduced), C34H30FeN4O4*, charge -2, SMILES [*][Fe-2]123N4C5=CC6=[N+]1C(=CC1=C(C=C)C(C)=C(C=C7C(C)=C(CCC(=O)[O-])C(=[N+]72)C=C4C(CCC(=O)[O-])=C5C)N13)C(C)=C6C=C
- O2 (MNXM735438; chebi:15379), O2, charge 0, SMILES O=O
- (4Z,7Z,10Z,13Z,16Z)-docosapentaenoyl-CoA (MNXM1106061; chebi:76368), C43H64N7O17P3S, charge -4, SMILES CCCCC/C=C\C/C=C\C/C=C\C/C=C\C/C=C\CCC(=O)SCCNC(=O)CCNC(=O)[C@H](O)C(C)(C)COP(=O)([O-])OP(=O)([O-])OC[C@H]1O[C@@H](N2C=NC3=C2N=CN=C3N)[C@H](O)[C@@H]1OP(=O)([O-])[O-]
- an oxidized b-type cytochrome (MNXM726594; metacycM:Cytochromes-B-Oxidized), C34H30FeN4O4*, charge -1, SMILES [*][Fe-]123N4C5=CC6=[N+]1C(=CC1=C(C=C)C(C)=C(C=C7C(C)=C(CCC(=O)[O-])C(=[N+]72)C=C4C(CCC(=O)[O-])=C5C)N13)C(C)=C6C=C
- H2O (WATER; mnx:WATER), H2O, charge 0, SMILES [H]O[H]
EC numbers: 1.14.19

The same reaction in each source database:
- MetaCyc RXN-17118: adrenoyl-CoA + dioxygen + 2 a ferrocytochrome b5 + 2 H+ => (4Z,7Z,10Z,13Z,16Z)-docosapentaenoyl-CoA + 2 H2O + 2 a ferricytochrome b5
